a 2'-deoxyadenosine in double-stranded DNA (cpd43234) in ModelSEED biochemistry

Formed in:
- O2 + 2-Oxoglutarate + an N(1)-methyl-2'-deoxyadenosine in double-stranded DNA <=> CO2 + Succinate + Formaldehyde + H+ + a 2'-deoxyadenosine in double-stranded DNA (rxn56921)
- H2O + O2 + 2-Oxoglutarate + a 1,N(6)-etheno-2'-deoxyadenosine in double-stranded DNA <=> CO2 + Succinate + Glyoxal + a 2'-deoxyadenosine in double-stranded DNA (rxn56925)